iDPM21RW: Model of Dolosigranulum pigrum 83VPs KB5 (BioModels MODEL2012220003): Sulfur metabolism - general
Organism: Dolosigranulum pigrum
6 reactions and 5 genes.

1. FMNH2-dependent monooxygenase (methanesulfonate) (FDMO2), EC 1.14.14.34, 1.14.14.5
   Reduced FMN + Methanesulfonate + O2 -> Formaldehyde + FMN + H+ + H2O + Sulfite  (cytosol)
   Rhea 29308, 29309; KEGG R10206; MetaNetX MNXR99487

2. Homoserine O-succinyltransferase (HSST), EC 2.3.1.46
   L-Homoserine + Succinyl-CoA -> CoA + O-Succinyl-L-homoserine  (cytosol)
   Genes: WP_143333006.1
   Rhea 22011, 22010; KEGG R01777; MetaNetX MNXR100741

3. Sulfate adenylyltransferase (SADT), EC 2.7.7.4
   ATP + H+ + Sulfate -> Adenosine 5'-phosphosulfate + Diphosphate  (cytosol)
   Genes: WP_004635545.1
   Rhea 18133, 18134; KEGG R00529; MetaNetX MNXR104240

4. Adenylyl-sulfate kinase (ADSK), EC 2.7.1.25
   Adenosine 5'-phosphosulfate + ATP -> ADP + H+ + 3'-Phosphoadenylyl sulfate  (cytosol)
   Rhea 24154, 24155; KEGG R00509; MetaNetX MNXR95159

5. Phosphoadenylyl-sulfate reductase (thioredoxin) (PAPSR), EC 1.8.4.8
   3'-Phosphoadenylyl sulfate + Reduced thioredoxin -> 2 H+ + Adenosine 3',5'-bisphosphate + Sulfite + Oxidized thioredoxin  (cytosol)
   Genes: WP_004635878.1 or WP_040377069.1
   KEGG R02021; MetaNetX MNXR102376

6. Serine O-acetyltransferase (SERAT), EC 2.3.1.30
   Acetyl-CoA + L-Serine <-> O-Acetyl-L-serine + CoA  (cytosol)
   Genes: WP_077862601.1
   Rhea 24563, 24561; KEGG R00586; MetaNetX MNXR104275

Genes: WP_143333006.1, WP_004635878.1, WP_040377069.1, WP_004635545.1, WP_077862601.1